7-chloro-3-imino-5-methyl-2-azabicyclo(4.1.0)heptane
Rattus norvegicus, Comparative Toxicogenomics Database, MeSH C407360

Interactions in context:
- 7-chloro-3-imino-5-methyl-2-azabicyclo(4.1.0)heptane inhibits the reaction [Hydrochloric Acid results in increased expression of ALB protein] (PMID 15607125)
- 7-chloro-3-imino-5-methyl-2-azabicyclo(4.1.0)heptane inhibits the reaction [Hydrochloric Acid results in increased expression of IL6 protein] (PMID 15607125)
- 7-chloro-3-imino-5-methyl-2-azabicyclo(4.1.0)heptane inhibits the reaction [Hydrochloric Acid results in increased expression of TNF protein] (PMID 15607125)
